1-O-methyl-20-hydroxy-(5Z,8Z,11Z,14Z)-eicosatetraenoate (cpd38612) in ModelSEED biochemistry

formula C21H34O3, charge 0; SMILES COC(=O)CCC/C=C\C/C=C\C/C=C\C/C=C\CCCCCO; InChIKey OZKZRNXTERFDEC-WGBGRZMPSA-N

Synonyms: 20-hydroxy-(5Z,8Z,11Z,14Z)-icosatetraenoic acid methyl ester; methyl (5Z,8Z,11Z,14Z)-20-hydroxyeicosa-5,8,11,14-tetraenoate; methyl (5Z,8Z,11Z,14Z)-20-hydroxyicosa-5,8,11,14-tetraenoate; methyl 20-hydroxy-(5Z,8Z,11Z,14Z)-eicosatetraenoate; methyl 20-hydroxy-(5Z,8Z,11Z,14Z)-icosatetraenoate; methyl 20-hydroxyarachidonate; methyl omega-hydroxy-(5Z,8Z,11Z,14Z)-icosatetraenoate

ChEBI 145032

Consumed in:
- O2 + 1-O-methyl-20-hydroxy-(5Z,8Z,11Z,14Z)-eicosatetraenoate => 1-O-methyl-8-hydroperoxy-20-hydroxy-(5Z,9E,11Z,14Z)-eicosatetraenoate (rxn55142)
- O2 + 1-O-methyl-20-hydroxy-(5Z,8Z,11Z,14Z)-eicosatetraenoate => 1-O-methyl-12-hydroperoxy-20-hydroxy-(5Z,8Z,10E,14Z)-eicosatetraenoate (rxn55143)
- O2 + 1-O-methyl-20-hydroxy-(5Z,8Z,11Z,14Z)-eicosatetraenoate => 1-O-methyl-9-hydroperoxy-20-hydroxy-(5Z,7E,11Z,14Z)-eicosatetraenoate (rxn55144)